MNXR132206: subtilisin

Reaction: Glp-Ala-Ala-Leu (MNXM164804) + 4-nitroaniline (MNXM2087) = Glp-Ala-Ala-Leu-p-Nitroanilide (MNXM164805) + H2O (WATER)
Not balanced or not checked.
EC numbers: 3.4.21.62 (subtilisin)

The same reaction in each source database:
- SABIO-RK 13650: H2O + Glp-Ala-Ala-Leu-p-Nitroanilide = 4-Nitroaniline + Glp-Ala-Ala-Leu
- SABIO-RK 13651: H2O + Glp-Ala-Ala-Leu-p-Nitroanilide = 4-Nitroaniline + Glp-Ala-Ala-Leu
